Folate Metabolism in Homo sapiens
Subsystem of RECON1, a genome-scale metabolic model of Homo sapiens. It holds 50 reactions and 13 genes.

reaction | equation | compartment | EC | gene rule | PMID
FOLR2: Folate reductase | Folate + NADPH -> 7,8-Dihydrofolate + NADP+ | cytosol | 1.5.1.3 | DHFR | -
DHFR: Dihydrofolate reductase | 7,8-Dihydrofolate + H+ + NADPH <-> NADP+ + 5,6,7,8-Tetrahydrofolate | cytosol | 1.5.1.3 | DHFR | -
FPGS: Folylpolyglutamate synthetase | 4 ATP + 4 L-Glutamate + 5,6,7,8-Tetrahydrofolate -> Pentaglutamyl folate (THF) + 4 ADP + 4 H+ + 4 Phosphate | cytosol | - | FPGS | -
FPGS2: Folylpolyglutamate synthetase | Pentaglutamyl folate (THF) + ATP + L-Glutamate -> Hexaglutamyl folate (THF) + ADP + H+ + Phosphate | cytosol | - | FPGS | -
FPGS3: Folylpolyglutamate synthetase | Hexaglutamyl folate (THF) + ATP + L-Glutamate -> Heptaglutamyl folate (THF) + ADP + H+ + Phosphate | cytosol | - | FPGS | -
FTHFLi: Formate-tetrahydrofolate ligase | ATP + Formate + 5,6,7,8-Tetrahydrofolate <-> 10-Formyltetrahydrofolate + ADP + Phosphate | cytosol | 6.3.4.3 | MTHFD1 or LOC286297 | -
FPGS7: Folylpolyglutamate synthetase (10fthf) | 10-Formyltetrahydrofolate + 4 ATP + 4 L-Glutamate -> 10-formyltetrahydrofolate-[Glu](5) + 4 ADP + 4 H+ + 4 Phosphate | cytosol | - | FPGS | -
FPGS8: Folylpolyglutamate synthetase (10fthf) | 10-formyltetrahydrofolate-[Glu](5) + ATP + L-Glutamate -> 10-formyltetrahydrofolate-[Glu](6) + ADP + H+ + Phosphate | cytosol | - | FPGS | -
FPGS9: Folylpolyglutamate synthetase (10fthf) | 10-formyltetrahydrofolate-[Glu](6) + ATP + L-Glutamate -> 10-formyltetrahydrofolate-[Glu](7) + ADP + H+ + Phosphate | cytosol | - | FPGS | -
FTHFDH: 10-formyltetrahydrofolate:NADP+ oxidoreductase | 10-Formyltetrahydrofolate + H2O + NADP+ -> CO2 + H+ + NADPH + 5,6,7,8-Tetrahydrofolate | cytosol | 1.5.1.6 | ALDH1L1 | -
MTHFC: Methenyltetrahydrofolate cyclohydrolase | H2O + 5,10-Methenyltetrahydrofolate <-> 10-Formyltetrahydrofolate + H+ | cytosol | 3.5.4.9, 1.5.1.15 | MTHFD2L or MTHFD1 or MTHFD2P1 | -
FPGS4: Folylpolyglutamate synthetase (DHF) | 4 ATP + 7,8-Dihydrofolate + 4 L-Glutamate -> Pentaglutamyl folate (DHF) + 4 ADP + 4 H+ + 4 Phosphate | cytosol | - | FPGS | -
FPGS5: Folylpolyglutamate  synthetase (DHF) | Pentaglutamyl folate (DHF) + ATP + L-Glutamate -> Haxglutamyl folate (DHF) + ADP + H+ + Phosphate | cytosol | - | FPGS | -
FPGS6: Folylpolyglutamate synthetase (DHF) | Haxglutamyl folate (DHF) + ATP + L-Glutamate -> Heptaglutamyl folate (DHF) + ADP + H+ + Phosphate | cytosol | - | FPGS | -
FPGS4m: Folylpolyglutamate synthetase (DHF), mitochondrial | 4 ATP + 7,8-Dihydrofolate + 4 L-Glutamate -> Pentaglutamyl folate (DHF) + 4 ADP + 4 H+ + 4 Phosphate | mitochondria | - | FPGS | -
FPGS5m: Folylpolyglutamate  synthetase (DHF), mitochondrial | Pentaglutamyl folate (DHF) + ATP + L-Glutamate -> Haxglutamyl folate (DHF) + ADP + H+ + Phosphate | mitochondria | - | FPGS | -
FPGS6m: Folylpolyglutamate synthetase (DHF), mitochondrial | Haxglutamyl folate (DHF) + ATP + L-Glutamate -> Heptaglutamyl folate (DHF) + ADP + H+ + Phosphate | mitochondria | - | FPGS | -
FPGSm: Folylpolyglutamate synthetase, mitochondrial | 4 ATP + 4 L-Glutamate + 5,6,7,8-Tetrahydrofolate -> Pentaglutamyl folate (THF) + 4 ADP + 4 H+ + 4 Phosphate | mitochondria | - | FPGS | -
FPGS2m: Folylpolyglutamate synthetase, mitochondrial | Pentaglutamyl folate (THF) + ATP + L-Glutamate -> Hexaglutamyl folate (THF) + ADP + H+ + Phosphate | mitochondria | - | FPGS | -
FPGS3m: Folylpolyglutamate synthetase, mitochondrial | Hexaglutamyl folate (THF) + ATP + L-Glutamate -> Heptaglutamyl folate (THF) + ADP + H+ + Phosphate | mitochondria | - | FPGS | -
FTCD: Formimidoyltransferase cyclodeaminase reversible | 5-Formiminotetrahydrofolate + 2 H+ -> 5,10-Methenyltetrahydrofolate + Ammonium | cytosol | 4.3.1.4 | FTCD or FTCD | -
MTHFD: Methylenetetrahydrofolate dehydrogenase (NADP) | 5,10-Methylenetetrahydrofolate + NADP+ <-> 5,10-Methenyltetrahydrofolate + NADPH | cytosol | 1.5.1.5 | MTHFD1 | -
MTHFD2i: Methylenetetrahydrofolate dehydrogenase  NAD | 5,10-Methylenetetrahydrofolate + NAD+ <-> 5,10-Methenyltetrahydrofolate + NADH | cytosol | 1.5.1.15 | MTHFD2L or MTHFD2P1 | -
FTHFCL: 5 formethyltetrahydrofolate cyclo ligase | 5-Formyltetrahydrofolate + ATP -> ADP + 5,10-Methenyltetrahydrofolate + Phosphate | cytosol | 6.3.3.2 | MTHFS | -
FTHFLmi: Formate tetrahydrofolate ligase  mitochondrial irreversible | ATP + Formate + 5,6,7,8-Tetrahydrofolate <-> 10-Formyltetrahydrofolate + ADP + Phosphate | mitochondria | 6.3.4.3 | MTHFD1L | -
FPGS7m: Folylpolyglutamate synthetase (10fthf), mitochondrial | 10-Formyltetrahydrofolate + 4 ATP + 4 L-Glutamate -> 10-formyltetrahydrofolate-[Glu](5) + 4 ADP + 4 H+ + 4 Phosphate | mitochondria | - | FPGS | -
FPGS8m: Folylpolyglutamate synthetase (10fthf), mitochondrial | 10-formyltetrahydrofolate-[Glu](5) + ATP + L-Glutamate -> 10-formyltetrahydrofolate-[Glu](6) + ADP + H+ + Phosphate | mitochondria | - | FPGS | -
FPGS9m: Folylpolyglutamate synthetase (10fthf), mitochondrial | 10-formyltetrahydrofolate-[Glu](6) + ATP + L-Glutamate -> 10-formyltetrahydrofolate-[Glu](7) + ADP + H+ + Phosphate | mitochondria | - | FPGS | -
MTHFCm: Methenyltetrahydrifikate cyclohydrolase  mitochondrial | H2O + 5,10-Methenyltetrahydrofolate <-> 10-Formyltetrahydrofolate + H+ | mitochondria | 3.5.4.9, 1.5.1.15 | MTHFD2 or MTHFD1L | -
GGH_10FTHF7GLUe: Gamma-glutamyl hydrolase (10FTHF7GLU), extracellular | 10-formyltetrahydrofolate-[Glu](7) + H2O -> 10-formyltetrahydrofolate-[Glu](6) + L-Glutamate | extracellular space | - | GGH | -
GGH_10FTHF6GLUe: Gamma-glutamyl hydrolase (10FTHF6GLU), extracellular | 10-formyltetrahydrofolate-[Glu](6) + H2O -> 10-formyltetrahydrofolate-[Glu](5) + L-Glutamate | extracellular space | - | GGH | -
GGH_10FTHF5GLUe: Gamma-glutamyl hydrolase (10FTHF5GLU), extracellular | 10-formyltetrahydrofolate-[Glu](5) + 4 H2O -> 10-Formyltetrahydrofolate + 4 L-Glutamate | extracellular space | - | GGH | -
GGH_10FTHF7GLUl: Gamma-glutamyl hydrolase (10FTHF7GLU), lysosomal | 10-formyltetrahydrofolate-[Glu](7) + H2O -> 10-formyltetrahydrofolate-[Glu](6) + L-Glutamate | lysosome | - | GGH | -
GGH_10FTHF6GLUl: Gamma-glutamyl hydrolase (10FTHF6GLU), lysosomal | 10-formyltetrahydrofolate-[Glu](6) + H2O -> 10-formyltetrahydrofolate-[Glu](5) + L-Glutamate | lysosome | - | GGH | -
GGH_10FTHF5GLUl: Gamma-glutamyl hydrolase (10FTHF5GLU), lysosomal | 10-formyltetrahydrofolate-[Glu](5) + 4 H2O -> 10-Formyltetrahydrofolate + 4 L-Glutamate | lysosome | - | GGH | -
GGH_7DHFe: Gamma-glutamyl hydrolase (7DHF), extracellular | Heptaglutamyl folate (DHF) + H2O -> Haxglutamyl folate (DHF) + L-Glutamate | extracellular space | - | GGH | -
GGH_6DHFe: Gamma-glutamyl hydrolase (6DHF), extracellular | Haxglutamyl folate (DHF) + H2O -> Pentaglutamyl folate (DHF) + L-Glutamate | extracellular space | - | GGH | -
GGH_5DHFe: Gamma-glutamyl hydrolase (5DHF), extracellular | Pentaglutamyl folate (DHF) + 4 H2O -> 7,8-Dihydrofolate + 4 L-Glutamate | extracellular space | - | GGH | -
GGH_7DHFl: Gamma-glutamyl hydrolase (7DHF), lysosomal | Heptaglutamyl folate (DHF) + H2O -> Haxglutamyl folate (DHF) + L-Glutamate | lysosome | - | GGH | -
GGH_6DHFl: Gamma-glutamyl hydrolase (6DHF), lysosomal | Haxglutamyl folate (DHF) + H2O -> Pentaglutamyl folate (DHF) + L-Glutamate | lysosome | - | GGH | -
GGH_5DHFl: Gamma-glutamyl hydrolase (5DHF), lysosomal | Pentaglutamyl folate (DHF) + 4 H2O -> 7,8-Dihydrofolate + 4 L-Glutamate | lysosome | - | GGH | -
GGH_7THFe: Gamma-glutamyl hydrolase (7THF), extracellular | Heptaglutamyl folate (THF) + H2O -> Hexaglutamyl folate (THF) + L-Glutamate | extracellular space | - | GGH | -
GGH_6THFe: Gamma-glutamyl hydrolase (6THF), extracellular | Hexaglutamyl folate (THF) + H2O -> Pentaglutamyl folate (THF) + L-Glutamate | extracellular space | - | GGH | -
GGH_5THFe: Gamma-glutamyl hydrolase (5THF), extracellular | Pentaglutamyl folate (THF) + 4 H2O -> 4 L-Glutamate + 5,6,7,8-Tetrahydrofolate | extracellular space | - | GGH | -
GGH_7THFl: Gamma-glutamyl hydrolase (7THF), lysosomal | Heptaglutamyl folate (THF) + H2O -> Hexaglutamyl folate (THF) + L-Glutamate | lysosome | - | GGH | -
GGH_6THFl: Gamma-glutamyl hydrolase (6THF), lysosomal | Hexaglutamyl folate (THF) + H2O -> Pentaglutamyl folate (THF) + L-Glutamate | lysosome | - | GGH | -
GGH_5THFl: Gamma-glutamyl hydrolase (5THF), lysosomal | Pentaglutamyl folate (THF) + 4 H2O -> 4 L-Glutamate + 5,6,7,8-Tetrahydrofolate | lysosome | - | GGH | -
MTHFD2m: Methylenetetrahydrofolate dehydrogenase (NAD), mitochondrial | 5,10-Methylenetetrahydrofolate + NAD+ <-> 5,10-Methenyltetrahydrofolate + NADH | mitochondria | 1.5.1.15 | MTHFD2 | -
MTHFDm: Methylenetetrahydrofolate dehydrogenase  NADP   mitochondrial | 5,10-Methylenetetrahydrofolate + NADP+ <-> 5,10-Methenyltetrahydrofolate + NADPH | mitochondria | 1.5.1.5 | MTHFD1L or MTHFD2 | -
MTHFR3: 5 10 methylenetetrahydrofolatereductase  NADPH | 2 H+ + 5,10-Methylenetetrahydrofolate + NADPH -> 5-Methyltetrahydrofolate + NADP+ | cytosol | 1.5.1.20 | MTHFR | -